MNXR99785: reaction in the MetaNetX namespace

Reaction: UDP + Lnbl4fn4m2masn = UDP-alpha-D-galactose + Nbl4fn4m2masn
Not balanced or not checked.
Compounds:
- UDP (MNXM1102128; chebi:58223), C9H11N2O12P2, charge -3, SMILES O=C1C=CN([C@@H]2O[C@H](COP(=O)([O-])OP(=O)([O-])[O-])[C@@H](O)[C@H]2O)C(=O)N1
- Lnbl4fn4m2masn (MNXM164892; biggM:lnbl4fn4m2masn)
- UDP-alpha-D-galactose (MNXM1104754; chebi:66914), C15H22N2O17P2, charge -2, SMILES O=C1C=CN([C@@H]2O[C@H](COP(=O)([O-])OP(=O)([O-])O[C@H]3O[C@H](CO)[C@H](O)[C@H](O)[C@H]3O)[C@@H](O)[C@H]2O)C(=O)N1
- Nbl4fn4m2masn (MNXM164998; biggM:nbl4fn4m2masn)

The same reaction in each source database:
- BiGG G14N14g: H+ + UDP C9H11N2O12P2 + Lnbl4fn4m2masn[g] = UDPgalactose + Nbl4fn4m2masn[g]
